alcohol sulfotransferase
Rhea reaction RHEA:22552

Enzyme classification: EC 2.8.2.2, alcohol sulfotransferase
Equation: an alcohol + 3'-phosphoadenylyl sulfate = an alkyl sulfate + adenosine 3',5'-bisphosphate + H(+)
Left side:
- an alcohol [alcohol]: CHEBI:30879; formula HOR, charge 0; SMILES *O
- 3'-phosphoadenylyl sulfate [3'-phosphonato-5'-adenylyl sulfate(4−)]: CHEBI:58339; formula C10H11N5O13P2S, charge -4; SMILES Nc1ncnc2c1ncn2[C@@H]1O[C@H](COP(=O)([O-])OS(=O)(=O)[O-])[C@@H](OP(=O)([O-])[O-])[C@H]1O
Right side:
- an alkyl sulfate [alkyl sulfate(1−)]: CHEBI:83414; formula O4SR, charge -1; SMILES *OS(=O)(=O)[O-]
- adenosine 3',5'-bisphosphate [adenosine 3',5'-bismonophosphate(4−)]: CHEBI:58343; formula C10H11N5O10P2, charge -4; SMILES Nc1ncnc2c1ncn2[C@@H]1O[C@H](COP(=O)([O-])[O-])[C@@H](OP(=O)([O-])[O-])[C@H]1O
- H(+) [hydron]: CHEBI:15378; formula H, charge 1; SMILES [H+]
Reaction SMILES (left to right): *O.NC1=NC=NC2=C1N=CN2[C@@H]1O[C@H](COP(=O)([O-])OS(=O)(=O)[O-])[C@@H](OP(=O)([O-])[O-])[C@H]1O>>*OS(=O)(=O)[O-].NC1=NC=NC2=C1N=CN2[C@@H]1O[C@H](COP(=O)([O-])[O-])[C@@H](OP(=O)([O-])[O-])[C@H]1O.[H+]
Status: approved, chemically balanced.
Gene Ontology function: GO:0004027 alcohol sulfotransferase activity
Cross-references: MetaCyc ALCOHOL-SULFOTRANSFERASE-RXN; KEGG R00629
General form of 3 reaction(s):
- cholesterol + 3'-phosphoadenylyl sulfate = cholesterol sulfate + adenosine 3',5'-bisphosphate + H(+) (RHEA:52368)
- firefly D-luciferin + 3'-phosphoadenylyl sulfate = firefly D-sulfoluciferin + adenosine 3',5'-bisphosphate + H(+) (RHEA:59300)
- firefly L-luciferin + 3'-phosphoadenylyl sulfate = firefly L-sulfoluciferin + adenosine 3',5'-bisphosphate + H(+) (RHEA:59304)

Enzymes curated in Swiss-Prot (14 proteins, 5 organisms):
- Homo sapiens (Human): SULT2B1, Sulfotransferase 2B1 (O00204; experimental; PMID:12145317, PMID:16855051, PMID:19589875, PMID:21855633, PMID:9799594); SULT2A1, Sulfotransferase 2A1 (Q06520; physiological direction left-to-right; experimental; PMID:18042734, PMID:19589875, PMID:20102295, PMID:21187059, PMID:2268288, PMID:7678732, PMID:7854148); SULT1C3, Sulfotransferase 1C3 (Q6IMI6; experimental; PMID:17425406, PMID:17936463)
- Macaca fascicularis (Crab-eating macaque) (Cynomolgus monkey): SULT2A1, Sulfotransferase 2A1 (P52842; experimental; PMID:31100221)
- Mus musculus (Mouse): Sult2a6, Sulfotransferase 2A6 (B2RVI8; physiological direction left-to-right; by similarity); Sult2b1, Sulfotransferase 2B1 (O35400; experimental; PMID:12639899); Sult2a2, Sulfotransferase 2A2 (P50236; physiological direction left-to-right; experimental; PMID:8033251); Sult2a1, Sulfotransferase 2A1 (P52843; physiological direction left-to-right; by similarity)
- Rattus norvegicus (Rat): Sult2a1, Sulfotransferase 2A1 (P15709; physiological direction left-to-right; by similarity); Sult2a6, Sulfotransferase 2A6 (P22789; physiological direction left-to-right; experimental; PMID:2306259, PMID:2754334); Sult2a2, Sulfotransferase 2A2 (P50235; physiological direction left-to-right; experimental; PMID:8033273); Sult2b1, Sulfotransferase 2B1 (Q29YR5; experimental; PMID:16368200)
- Cavia porcellus (Guinea pig): STD1, 3-alpha-hydroxysteroid sulfotransferase (P50234); STD2, 3-beta-hydroxysteroid sulfotransferase (P52841)

Literature: PMID:16368200, PMID:6173569, PMID:6935986
